Relations of Homo sapiens CSNK2A1 in PhosphoSitePlus, through Pathway Commons

CSNK2A1 changes the state of AKT1 [PMID 12149249, 15818404, 18669648, 20071362, 20166139, 20363803 and 31 more]; JUN [PMID 1516134, 1846781, 7600582, 7744008, 7992057, 9184210 and 38 more]; L1CAM [PMID 8592152, 17151951, 17253643, 19720049, 20335502, 20886841 and 1 more]; SRF [PMID 1547771, 2046671, 18669648, 19778940, 20363803, 22115753 and 1 more].
CSNK2A1 controls phosphorylation of AATF [PMID 16565220, 18452278, 18669648, 19413330, 19651622, 19690332 and 28 more]; ABCA1 [PMID 15218032]; ABCC1 [PMID 22695718]; ABCF1 [PMID 15302935, 16083285, 17081983, 17287340, 17894550, 18088087 and 60 more]; ACE [PMID 12386153, 14615289, 15569856, 16186248, 16476786, 21901117 and 1 more]; ACE2 [PMID 20484496, 37292255]; AIP [PMID 12361709, 23186163, 23312004, 23749302, 24719451, 25814448 and 1 more]; AKT1 [PMID 12149249, 15818404, 18669648, 20071362, 20166139, 20363803 and 30 more]; AKT2 [PMID 24769357]; AMPH [PMID 16945112]; ANP32A [PMID 15287743, 17287340, 24275569, 27362937]; ANP32B [PMID 16094384, 16674116, 17081983, 17178712, 18318008, 19130553 and 23 more]; APOE [PMID 15882073, 23911959]; ARNT [PMID 16129408, 18669648, 21712546, 22424773, 22496350, 22617229 and 13 more]; ARRB2 [PMID 11877451, 32863206]; ATF1 [PMID 8414969, 8600455, 18452278, 20730097, 24275569]; ATF4 [PMID 23123191, 35077711]; ATXN3 [PMID 19542537]; BCAM [PMID 15975931, 24275569]; BIK [PMID 11084041, 14633680, 24637719]; BIRC5 [PMID 21252625]; BMI1 [PMID 27251275, 28270146]; BRCA1 [PMID 10403822]; BRMS1 [PMID 21983960, 26980766]; C1R [PMID 8635594].
CSNK2A1 controls phosphorylation of CALM1 [PMID 1520270, 8206911, 8639568, 14736917, 15363395, 15461451 and 24 more]; CALM2 [PMID 1520270, 8206911, 8639568, 14736917, 15363395, 22673903 and 1 more]; CALM3 [PMID 1520270, 8206911, 8639568, 14736917, 15363395, 22673903 and 1 more]; CALU [PMID 24136234]; CAPZA1 [PMID 15831458, 19651622, 19691289, 20068231, 20860994, 22115753 and 11 more]; CARD9 [PMID 17936701]; CASP2 [PMID 16193064, 19651622, 21712546, 23186163, 23749302]; CASQ2 [PMID 21416293, 22673903]; CAST [PMID 21712546, 22617229, 25159151, 29581866]; CAV2 [PMID 12743374, 16527823, 17081983, 18081315, 18669648, 19835603 and 17 more]; CBX1 [PMID 18438399, 19657222]; CCNF [PMID 29021214]; CCNH [PMID 12140753, 18187866, 18452278, 18669648, 18691976, 19369195 and 27 more]; CD274 [PMID 27251275, 35385574, 38007240]; CD5 [PMID 9834084, 19690332, 23749302, 23911959, 27251275]; CD6 [PMID 23711376]; CDC25B [PMID 12527891]; CDC25C [PMID 15064744]; CDC27 [PMID 21209074]; CDC34 [PMID 11546811, 16123592]; CDC37 [PMID 12930845, 18566753, 18922470, 19362540, 19413330, 20068231 and 24 more]; CDH1 [PMID 17353278, 22770219, 35115926]; CDK1 [PMID 1400350, 15788687, 18691976, 19369195, 20097925, 22067460 and 8 more]; CDKN1B [PMID 15034923]; CEBPD [PMID 25680545].
CSNK2A1 controls phosphorylation of CERS4 [PMID 21983960, 22496350, 22617229, 25850435, 26887952, 27251275]; CERS5 [PMID 19651622, 24782546, 26887952]; CERS6 [PMID 20363803, 21983960, 26887952]; CETN1 [PMID 24918055]; CETN2 [PMID 23844208, 24918055]; CFTR [PMID 17289674, 21930781, 25330774, 30600261]; CHD4 [PMID 17081983, 18452278, 18669648, 19276368, 20068231, 20071362 and 18 more]; CLIP1 [PMID 19413330, 19651622, 20068231, 20071362, 20664522, 21712546 and 7 more]; CLOCK [PMID 36646788]; COL17A1 [PMID 17545155]; CORO1C [PMID 22355754, 23410663]; CREB1 [PMID 15073328, 17209043, 17525332, 19336000, 20730097, 22617229 and 3 more]; CREB3 [PMID 31941600]; CSNK2B [PMID 1939094, 8269941, 12032843, 18691976, 19369195, 19651622 and 5 more]; CTDP1 [PMID 12591939, 15302935, 15723518, 16964243, 18669648, 19215094 and 14 more]; CTNNA1 [PMID 15302935, 16674116, 16807684, 18220336, 18318008, 18452278 and 55 more]; DAXX [PMID 18452278, 18669648, 19415658, 19690332, 20068231, 20363803 and 12 more]; DDHD1 [PMID 34089703]; DDIT3 [PMID 12876286, 27650555]; DHFR [PMID 25814448, 30961929]; DLG3 [PMID 27251275, 29282697]; DNAJB2 [PMID 24275569, 27251275, 28031292]; DNMT3A [PMID 21983960, 23749302, 25066127, 27251275]; DPF3 [PMID 24719451, 26582913]; DTD1 [PMID 17287340, 18088087, 18491316, 18669648, 19413330, 19415658 and 36 more].
CSNK2A1 controls phosphorylation of ECD [PMID 18669648, 20363803, 21406692, 21659604, 21983960, 22964224 and 2 more]; ECE1 [PMID 26543229, 32850305]; EEF1D [PMID 16097034, 17287340, 18212344, 18452278, 18491316, 18669648 and 60 more]; EHMT2 [PMID 25159151, 28698370]; EIF2S2 [PMID 16225457, 16987104, 17081983, 18452278, 18578522, 18669648 and 37 more]; EIF3J [PMID 18669648, 19651622, 19690332, 20068231, 20071362, 21406692 and 16 more]; EIF4EBP1 [PMID 12588975, 17525332, 18212344, 21406692, 21712546, 22424773 and 7 more]; EIF4G1 [PMID 23263986]; EIF4G2 [PMID 20068231, 20363803, 21406692, 29530922]; EIF5 [PMID 16227438, 17287340, 18452278, 18649047, 18669648, 18691976 and 27 more]; ERCC3 [PMID 15549133]; ESR1 [PMID 7838153, 9337862, 9528769, 10949034, 11108261, 11139588 and 41 more]; EXOSC9 [PMID 18452278, 18669648, 19217413, 20068231, 21406692, 21983960 and 8 more]; F5 [PMID 9525959, 14594814]; FAF1 [PMID 12832043, 18790738, 27251275, 27662363]; FANCD2 [PMID 21712546, 23312004, 25159151, 25850435, 31167143]; FGA [PMID 3477999, 18088087, 23312004, 23911959, 24275569, 24719451 and 1 more]; FGF14 [PMID 26917740]; FMR1 [PMID 12446764, 16922515, 17376973, 22080836, 23312004, 23749302 and 6 more]; FN1 [PMID 31291285]; FNIP1 [PMID 21983960, 22424773, 24275569, 24719451, 25850435, 30699359]; FOSB [PMID 16687504, 17241283]; FTO [PMID 32268083]; FUNDC1 [PMID 18452278, 18669648, 19651622, 19690332, 21659604, 21712546 and 14 more]; FURIN [PMID 8846780, 21983960, 22617229, 24719451, 28743825].
CSNK2A1 controls phosphorylation of G3BP1 [PMID 11604510, 12642610, 16565220, 18220336, 18318008, 18452278 and 58 more]; G6PD [PMID 37478541]; GADD45GIP1 [PMID 17069992]; GBF1 [PMID 29898406]; GCH1 [PMID 17704208, 19926872]; GGA1 [PMID 12060753, 14690499, 20015111, 26053850]; GMFB [PMID 9030586]; GMNN [PMID 22615398]; GPI [PMID 11004567, 15637053]; GRB14 [PMID 20166139, 24535599, 24719451, 27251275, 28130417]; H2AC11 [PMID 34532094]; H2AC13 [PMID 34532094]; H2AC15 [PMID 34532094]; H2AC16 [PMID 34532094]; H2AC17 [PMID 34532094]; H2AX [PMID 25252977]; HCLS1 [PMID 10806407]; HDAC1 [PMID 11602581, 17081983, 17287340, 18318008, 18452278, 18669648 and 39 more]; HDAC2 [PMID 12082111, 16565220, 17081983, 17287340, 17446864, 18452278 and 55 more]; HDAC3 [PMID 15805470, 18452278, 19276368, 19690332, 20071362, 21712546 and 14 more]; HDAC6 [PMID 21486957]; HES6 [PMID 12972610]; HHEX [PMID 19324893, 23186163, 25159151]; HMGA1 [PMID 2806554, 11145960, 15302935, 15835918, 16083285, 16602700 and 64 more]; HMGN1 [PMID 3427111, 10739259, 15147216, 15302935, 16729963, 17924679 and 38 more].
CSNK2A1 controls phosphorylation of HNRNPA1 [PMID 8451194, 18562319, 21406692, 21454539, 21983960, 22115753 and 4 more]; HNRNPC [PMID 12564933, 15302935, 15687492, 17081983, 17287340, 18318008 and 45 more]; HOXB7 [PMID 11290787]; HSP90AA1 [PMID 2492519, 15822905, 16807684, 17081983, 17287340, 18088087 and 56 more]; HSP90AB1 [PMID 2492519, 15302935, 15581363, 15822905, 16094384, 16565220 and 79 more]; HSPA1A [PMID 19764811, 20068231, 21659604, 22824801, 23911959, 24275569 and 4 more]; HTATSF1 [PMID 20068231, 24275569, 35597237]; HTT [PMID 19710014, 20064390, 21623356, 23297360, 24334607, 24505464 and 11 more]; IFI16 [PMID 11115400]; IGF2R [PMID 8318012, 16674116, 17081983, 17494752, 18187866, 18220336 and 58 more]; IGFBP1 [PMID 7678248, 7683525, 18772238, 19193607, 19731965, 19765076 and 16 more]; IGFBP3 [PMID 7530253, 12210764, 19556345, 25073020]; IL16 [PMID 12450396, 27251275]; IP6K2 [PMID 17379600, 21262846, 23749302]; JUN [PMID 1516134, 1846781, 7600582, 7744008, 7992057, 9184210 and 38 more]; KDM1A [PMID 15302935, 18452278, 18669648, 18691976, 19369195, 19413330 and 31 more]; KIR3DL1 [PMID 17911614]; L1CAM [PMID 8592152, 17151951, 17253643, 19720049, 20335502, 20886841 and 1 more]; LEF1 [PMID 17113388, 23749302, 25850435, 27251275]; LIG1 [PMID 10523317, 12851383, 15302935, 16964243, 17081983, 18452278 and 47 more]; MAPK1 [PMID 18760948, 21730285, 25159151]; MAPK9 [PMID 11062067]; MAPRE2 [PMID 23844040]; MAT1A [PMID 35091576]; MAX [PMID 7735324, 8018564, 11535131, 17081983, 19413330, 19651622 and 16 more].
CSNK2A1 controls phosphorylation of MAZ [PMID 10448092]; MCM2 [PMID 15210935, 15302935, 16083285, 16446360, 16864800, 16899510 and 105 more]; MDC1 [PMID 15302935, 17525332, 18452278, 18669648, 18678890, 18707149 and 37 more]; MDM2 [PMID 12167711, 12383858, 15703839, 16335531, 19833129, 20708156 and 2 more]; MECOM [PMID 17525332, 22617229, 23186163, 23312004, 23858473, 23911959 and 4 more]; MEF2A [PMID 12586839]; MLH1 [PMID 18669648, 19690332, 20068231, 20736484, 21406692, 21983960 and 14 more]; MME [PMID 18578522, 20166139, 20957047, 21983960, 22767595, 23312004 and 3 more]; MRE11 [PMID 15302935, 15845385, 16083285, 18452278, 18491316, 18669648 and 38 more]; MRTO4 [PMID 19651622, 20363803, 22115753, 26494001]; MUS81 [PMID 21712546, 29850896, 31114910, 37254810]; MYB [PMID 7735324, 11313925, 11522824, 23749302]; MYBL1 [PMID 11522824, 21712546, 25159151]; MYBL2 [PMID 11522824, 23749302]; MYC [PMID 2663470, 19413330, 21983960, 22025562, 22115753, 23312004 and 3 more]; MYCN [PMID 1425701]; MYF5 [PMID 9461343]; MYH10 [PMID 9485326, 18318008, 18452278, 18669648, 19413330, 19651622 and 43 more]; MYH2 [PMID 11108967, 19764811, 20833797, 22673903]; MYH9 [PMID 1899200, 9545325, 16083285, 16094384, 16674116, 16964243 and 80 more]; MYL12B [PMID 6593002, 19690332, 23749302, 24275569, 24719451, 25814448 and 2 more]; NASP [PMID 29733298]; NCAPG [PMID 14607834, 17066080, 18669648, 19413330, 19651622, 20068231 and 22 more]; NCAPH [PMID 14607834, 17066080, 21983960]; NCF1 [PMID 8089108, 8626435, 10559253, 11535139, 15629715, 17217339 and 10 more].
CSNK2A1 controls phosphorylation of NCOA2 [PMID 19664994, 20068231, 20071362, 20363803, 20393185, 21406692 and 20 more]; NCOR1 [PMID 18669648, 19690332, 20068231, 20071362, 20363803, 21406692 and 7 more]; NCOR2 [PMID 11451368, 20071362, 20363803, 21983960, 22115753, 22617229 and 2 more]; NFKBIA [PMID 7479976, 7739562, 7796813, 7878466, 8550590, 8622692 and 115 more]; NFKBIB [PMID 8887627, 9278383, 12732617]; NOL3 [PMID 21712546, 22424773, 22673903, 25159151, 25850435, 26172393]; NOTCH1 [PMID 21685388, 24220241]; NPHP1 [PMID 16308564]; NPM1 [PMID 15082766, 16565220, 16912078, 17287340, 17446864, 18220336 and 60 more]; NR1H3 [PMID 16904112, 18250151, 25825525]; NR3C2 [PMID 29127314]; NR4A1 [PMID 22789442]; NRL [PMID 36226585]; OCLN [PMID 18318008, 19114660, 20166139, 21536752, 21545357, 21983960 and 5 more]; OTUB1 [PMID 18669648, 20553488, 21659604, 21983960, 22496350, 22617229 and 5 more]; OTUD5 [PMID 15302935, 18669648, 19690332, 21659604, 21983960, 22115753 and 14 more]; PACS1 [PMID 14633983, 27251275]; PACS2 [PMID 37523531]; PAK1 [PMID 19664995, 19690332, 21406692, 21552520, 21712546, 21983960 and 11 more]; PAWR [PMID 17287340, 18212344, 18669648, 19413330, 19664995, 21983960 and 9 more]; PAX3 [PMID 18708529, 19904978, 25821947, 25850435]; PDCD5 [PMID 15302935, 16674116, 18318008, 18452278, 18669648, 19362540 and 40 more]; PDCL [PMID 15585822, 15889144, 16717095, 18669648, 19413330, 19651622 and 16 more]; PDIA6 [PMID 9058200, 15302935, 16964243, 17081983, 18212344, 18318008 and 35 more]; PER2 [PMID 30746467].
CSNK2A1 controls phosphorylation of PGK1 [PMID 30392930]; PGR [PMID 7983041, 8702648, 11110801, 21518957, 23921636, 24719451 and 2 more]; PGRMC1 [PMID 15302935, 16565220, 17287340, 17924679, 18088087, 18318008 and 66 more]; PHF8 [PMID 18669648, 19690332, 20363803, 20393185, 21406692, 21659604 and 14 more]; PIAS1 [PMID 19217413, 19651622, 20363803, 21406692, 21983960, 22424773 and 3 more]; PIK3R1 [PMID 14729945, 15932879, 28676499, 38419089]; PIN4 [PMID 12860119]; PIP4K2A [PMID 10508590]; PKD2 [PMID 14742446, 19651622, 21406692, 21712546, 21983960, 22424773 and 10 more]; PLD1 [PMID 11171116]; PML [PMID 16873060, 19217413, 19380586, 19651622, 20071362, 20164059 and 8 more]; PPP1R2 [PMID 9405437, 12697755, 12761178, 15302935, 17287340, 18088087 and 41 more]; PPP1R2B [PMID 15302935, 17287340, 18088087, 18212344, 18452278, 19413330 and 22 more]; PRPF3 [PMID 17932117]; PSEN2 [PMID 8972483, 9558331, 9990034, 27293189]; PSMD3 [PMID 21406692, 21983960, 24719451, 27251275, 30348842]; PTEN [PMID 10866658, 11035045, 11431330, 12077256, 12297295, 12869565 and 40 more]; PTGES3 [PMID 15040786, 16094384, 16674116, 16807684, 17081983, 17494752 and 63 more]; PTPRCAP [PMID 24275569, 28827793, 30482149, 31661482]; RAD1 [PMID 20545769]; RAD17 [PMID 29902452, 31353086]; RAD51 [PMID 22325354, 24835992]; RAD9A [PMID 12709442, 12734188, 18669648, 19413330, 19651622, 19690332 and 31 more]; RANGAP1 [PMID 16428860, 18669648, 21983960]; RELA [PMID 10938077, 11259436, 12444159, 14963024, 15016307, 15856023 and 15 more].
CSNK2A1 controls phosphorylation of RGS19 [PMID 10760275]; RIGI [PMID 21068236, 23749302, 26354181, 28132841]; RIOK1 [PMID 29384474]; RNF7 [PMID 12748192, 16874460]; RNPS1 [PMID 15684395]; RPAP3 [PMID 18077418, 18669648, 19651622, 20068231, 20071362, 20363803 and 14 more]; RPS6KA4 [PMID 19933278]; RPS6KA5 [PMID 15568999, 20044958]; RRAD [PMID 9677319, 19276368, 22617229, 24719451]; RRN3 [PMID 12124936, 18452278, 18559419, 18669648, 20363803, 21659604 and 15 more]; SAT1 [PMID 8954982, 24719451]; SEC63 [PMID 18669648, 21983960, 23287549, 24275569, 27251275]; SEPTIN2 [PMID 15150837, 16565220, 16674116, 16807684, 16857012, 17287340 and 70 more]; SERINC3 [PMID 30135209]; SERPINF1 [PMID 15374885, 21059648]; SET [PMID 8131851, 21419339, 23374587, 23749302, 23926298, 27251275 and 1 more]; SHOX [PMID 16325853]; SIRT1 [PMID 19236849]; SIRT6 [PMID 21552520, 23186163, 23836654, 24163442, 25074979, 27251275 and 2 more]; SLBP [PMID 12588979, 18490441, 22907757, 24719451, 27254819]; SLC29A1 [PMID 17520485, 18669648, 21712546, 23186163, 23312004, 23749302 and 5 more]; SLC3A2 [PMID 19065266, 25814448]; SLC9A5 [PMID 21296876]; SLITRK1 [PMID 19640509]; SMC3 [PMID 15302935, 15737063, 16964243, 17525332, 18442975, 18452278 and 30 more].
CSNK2A1 controls phosphorylation of SNAI1 [PMID 15302935, 19923321, 21406692, 22424773, 22562247, 25850435]; SNCA [PMID 10617630, 10852916, 11813001, 12505616, 14579119, 14645218 and 84 more]; SPTBN1 [PMID 17088250, 18510355, 18669648, 20164059, 20166139, 23911959 and 3 more]; SRF [PMID 1547771, 2046671, 18669648, 19778940, 20363803, 22115753 and 1 more]; SRPK1 [PMID 12565829, 18452278, 18669648, 18691976, 19276368, 19413330 and 25 more]; SSB [PMID 9054510, 10542060, 10715123, 10983981, 12691262, 14636586 and 69 more]; SSRP1 [PMID 15659405, 17287340, 21406692, 21712546, 23312004, 23749302 and 3 more]; STARD10 [PMID 17561512, 18669648, 19651622, 19764811, 21983960, 22115753 and 8 more]; STAT1 [PMID 7543024, 9153303, 10542198, 10645003, 10748192, 10792030 and 92 more]; STC2 [PMID 10947959, 27251275]; STX1A [PMID 15822905, 18510355, 19748891, 20071362, 21712546, 22424773 and 7 more]; TARDBP [PMID 18546284, 18656473, 19111550, 19125255, 19164285, 19235466 and 45 more]; TCOF1 [PMID 25064736]; TELO2 [PMID 20864032, 23263282, 24656813, 24657168]; TERF1 [PMID 18347021, 24415760]; TFAP2A [PMID 21777522]; TFPI [PMID 2122883]; TINF2 [PMID 21712546, 21983960, 27251275, 29581185]; TLE1 [PMID 15367661, 21406692, 21983960, 22354967, 24270405, 27362937]; TNFAIP1 [PMID 16565220, 18669648, 19851886, 20068231, 21712546, 22617229 and 5 more]; TOP1 [PMID 8060534, 18408216, 19651622, 20068231, 20164059, 20860994 and 21 more]; TOP2A [PMID 7635160, 7961967, 10942766, 15302935, 16565220, 16964243 and 56 more]; TP53 [PMID 1406679, 8327466, 9254608, 9315650, 9467949, 9739174 and 222 more]; TSPY1 [PMID 16426576]; TTI1 [PMID 20097925, 21712546, 21983960, 23186163, 23263282, 24657168 and 1 more].
CSNK2A1 controls phosphorylation of TUBB3 [PMID 26586574]; TWIST1 [PMID 21559372]; TYMS [PMID 20199796, 20430630]; UBE2R2 [PMID 12037680, 18669648]; UIMC1 [PMID 17081983, 18452278, 18669648, 19651622, 19690332, 20068231 and 18 more]; USP7 [PMID 15302935, 17651432, 18452278, 18669648, 18707149, 19362540 and 40 more]; VDR [PMID 8384219, 8622969, 17368182, 26964622, 28602960]; VHL [PMID 20637892, 26973240]; VTN [PMID 9733784, 27251275, 31291285]; WAS [PMID 12769847, 18088087, 19690332, 24667141, 24719451]; WASF2 [PMID 19012317, 19917258]; WEE1 [PMID 16085715, 18469858]; XPC [PMID 18452278, 18669648, 19276368, 19651622, 19690332, 20068231 and 30 more]; XRCC1 [PMID 15066279, 15367657, 18452278, 18669648, 19651622, 19690332 and 14 more]; XRCC4 [PMID 18077224, 20852255, 24275569]; YWHAQ [PMID 9360956, 16045749, 18669648, 18691976, 19369195, 19415658 and 11 more]; YY1 [PMID 16565220, 18452278, 19651622, 19690332, 19691289, 20044836 and 20 more]; ZC3H8 [PMID 18669648, 19690332, 21983960, 22115753, 22617229, 23186163 and 6 more].
CSNK2A1 has its phosphorylation controlled by AKT1 [PMID 24297901, 27251275]; CDK1 [PMID 7592773, 18691976, 19941816, 30392930, 36646788]; MAPK1 [PMID 7592773, 18691976, 19941816, 30392930, 36646788].